Brain Stem Neoplasms
Organism: Homo sapiens
Source: DisGeNet, disease

Members (4):
1. CDK4, CDK6, CDKN2A, PPM1D